EC 5.3.1.14, L-rhamnose isomerase (SABIO-RK enzyme)
Other names: L-rhamnose aldose-ketose-isomerase; rhamnose isomerase; L-rhamnose ketol-isomerase
Class: Isomerases > Intramolecular oxidoreductases > Interconverting aldoses and ketoses

Reactions measured:
- L-Xylulose <-> L-Lyxose
- L-Rhamnose <-> L-Rhamnulose